PPP4R1 (protein phosphatase 4, regulatory subunit 1)
Signalling relations curated in SPIKE. Organism: Homo sapiens.

Member of: PP4 (complex)
Interacts with: DISC1 (Y2H) [PMID 17145710]; PPP4C (Y2H) [PMID 17145710, 17353931]